# The Pore-forming Toxic Peptide, DinQ (DinQ) Family (TC 1.C.120)

Transporter Classification Database family. Class 1: Channels/Pores; subclass 1.C: Pore-Forming Toxins (Proteins and Peptides).

DinQ of E. coli is a small transmembrane toxic peptide located in the inner membrane. It's expression is controlled by AgrB antisense RNA and the repressor, LexA (SOS response regulator). Overexpression of dinQ mRNA leads to membrane depolaritzation and loss of cytoplasmic ATP (Weel-Sneve et al. 2013; Brielle et al. 2016). Pore formation is inferred.